Type: complex
Organism: Homo sapiens

Curated causal relations that act on it:
1. ELL (RNA polymerase II elongation factor ELL) is a component of [this complex].
  Evidence (PMID 22195968; Homo sapiens, leukemia cell): The ell-ice complex is called lec for its proposed role in transcriptional regulation of the littlesnrna genes.
2. ICE1 (Little elongation complex subunit 1) is a component of [this complex].
  Evidence (PMID 22195968; Homo sapiens, leukemia cell): The ell-ice complex is called lec for its proposed role in transcriptional regulation of the littlesnrna genes.

Regulated entity: ELL/ICE1
Identifier: SIGNOR-C48
Members: ELL, ICE1